Reaction: citrate (MNXM1107752) + N(6)-acetyl-N(6)-hydroxy-L-lysine (MNXM2135) + ATP (MNXM3) = diphosphate (MNXM11) + H(+) (MNXM1) + N(2)-citryl-N(6)-acetyl-N(6)-hydroxy-L-lysine (MNXM62890) + AMP (MNXM728294)
Mass and charge balanced.

The same reaction in each source database:
- KEGG: Citrate + N6-Acetyl-N6-hydroxy-L-lysine + ATP <=> N2-Citryl-N6-acetyl-N6-hydroxy-L-lysine + AMP + Diphosphate
- MetaCyc: N6-acetyl-N6-hydroxy-L-lysine + citrate + ATP => N1-citryl-N6-acetyl-N6-hydroxy-L-lysine + AMP + diphosphate + H+
- Rhea: N(6)-acetyl-N(6)-hydroxy-L-lysine + citrate + ATP = N(2)-citryl-N(6)-acetyl-N(6)-hydroxy-L-lysine + AMP + diphosphate + H(+)
- ModelSEED: ATP + Citrate + N6-Acetyl-N6-hydroxylysine = PPi + AMP + 2 H+ + N1-citryl-N6-acetyl-N6-hydroxy-L-lysine

Names: citrate:N6-acetyl-N6-hydroxy-L-lysine ligase (AMP-forming); N(2)-citryl-N(6)-acetyl-N(6)-hydroxylysine synthase
EC numbers: 6.3.2.38 (N(2)-citryl-N(6)-acetyl-N(6)-hydroxylysine synthase)
Source identifiers: KEGG R10090, MetaCyc RXN-13054, Rhea 32163, ModelSEED rxn39999
MetaNetX MNXR113466
